Gly(14)-Humanin
Rattus norvegicus, Comparative Toxicogenomics Database, MeSH C450880

Interactions in context:
- Gly(14)-Humanin inhibits the reaction [AGT protein results in decreased expression of ACTA2 protein] (PMID 36289015)
- Gly(14)-Humanin inhibits the reaction [AGT protein results in decreased expression of CNN1 protein] (PMID 36289015)
- Gly(14)-Humanin inhibits the reaction [AGT protein results in decreased expression of TAGLN protein] (PMID 36289015)
- Gly(14)-Humanin inhibits the reaction [AGT protein results in decreased secretion of IL10 protein] (PMID 36289015)
- Gly(14)-Humanin inhibits the reaction [AGT protein results in increased expression of CCNE1 protein] (PMID 36289015)
- Gly(14)-Humanin inhibits the reaction [AGT protein results in increased expression of CDK4 mRNA] (PMID 36289015)
- Gly(14)-Humanin inhibits the reaction [AGT protein results in increased expression of CDK4 protein] (PMID 36289015)
- Gly(14)-Humanin inhibits the reaction [AGT protein results in increased expression of CYBB mRNA] (PMID 36289015)
- Gly(14)-Humanin inhibits the reaction [AGT protein results in increased expression of JAK2 mRNA] (PMID 36289015)
- Gly(14)-Humanin inhibits the reaction [AGT protein results in increased expression of MMP2 mRNA] (PMID 36289015)
- Gly(14)-Humanin inhibits the reaction [AGT protein results in increased expression of MMP2 protein] (PMID 36289015)
- Gly(14)-Humanin inhibits the reaction [AGT protein results in increased expression of MMP9 mRNA] (PMID 36289015)
- Gly(14)-Humanin inhibits the reaction [AGT protein results in increased expression of MMP9 protein] (PMID 36289015)
- Gly(14)-Humanin inhibits the reaction [AGT protein results in increased expression of NOX1 mRNA] (PMID 36289015)
- Gly(14)-Humanin inhibits the reaction [AGT protein results in increased expression of NOX4 mRNA] (PMID 36289015)
- Gly(14)-Humanin inhibits the reaction [AGT protein results in increased expression of STAT3 mRNA] (PMID 36289015)
- Gly(14)-Humanin inhibits the reaction [AGT protein results in increased expression of TP53 mRNA] (PMID 36289015)
- Gly(14)-Humanin inhibits the reaction [AGT protein results in increased secretion of IL1B protein] (PMID 36289015)
- Gly(14)-Humanin inhibits the reaction [AGT protein results in increased secretion of IL6 protein] (PMID 36289015)
- Gly(14)-Humanin inhibits the reaction [AGT protein results in increased secretion of TNF protein] (PMID 36289015)

Effects on cell and tissue processes:
- Gly(14)-Humanin inhibits the reaction [AGT protein results in increased cellular metabolic process], in Aorta, Myocytes, Smooth Muscle, Cells, Cultured (PMID 36289015)
- Gly(14)-Humanin inhibits the reaction [[AGT protein affects mitotic cell cycle process] which results in decreased G0 to G1 transition], in Aorta, Myocytes, Smooth Muscle, Cells, Cultured (PMID 36289015)
- Gly(14)-Humanin inhibits the reaction [[AGT protein results in increased lipid oxidation] which results in increased abundance of Malondialdehyde], in Aorta, Myocytes, Smooth Muscle, Cells, Cultured, Intracellular Space (PMID 36289015)
- Gly(14)-Humanin inhibits the reaction [[AGT protein affects mitotic cell cycle process] which results in increased mitotic S phase], in Aorta, Myocytes, Smooth Muscle, Cells, Cultured (PMID 36289015)
- Gly(14)-Humanin inhibits the reaction [[AGT protein results in increased reactive oxygen species metabolic process] which results in increased abundance of Reactive Oxygen Species], in Aorta, Myocytes, Smooth Muscle, Cells, Cultured, Intracellular Space (PMID 36289015)
- Gly(14)-Humanin inhibits the reaction [AGT protein results in decreased superoxide dismutase activity], in Aorta, Myocytes, Smooth Muscle, Cells, Cultured (PMID 36289015)
- Gly(14)-Humanin inhibits the reaction [AGT protein results in increased wound healing, spreading of cells], in Aorta, Myocytes, Smooth Muscle, Cells, Cultured (PMID 36289015)
